phosphate depletion regulated TPS partner B, PdtB PdtB (pdtB, PA0692)

Organism: Pseudomonas aeruginosa PAO1
Location: Outer Membrane
General function: protein secretion by the type V secretion system